Desoxycorticosterone signalling
Organism: Mus musculus
Source: CellChatDB v2

Ligand -> receptor pairs (+ joins subunits):
DOC (made or released through Cyp21a1+Fdxr) -> Nr3c2 (non-protein signaling)

Ligand-side genes: Cyp21a1; Fdxr (NADPH:adrenodoxin oxidoreductase, mitochondrial)
Receptor genes: Nr3c2 (Mineralocorticoid receptor)